small nucleolar RNA SNORD115
KEGG ortholog K26386
Symbol: SNORD115

Functional classification
- KEGG Orthology (KO) > Brite Hierarchies > Protein families: genetic information processing > Spliceosome
- KEGG Orthology (KO) > Brite Hierarchies > RNA family > Non-coding RNAs
- Spliceosome > Splicing related RNAs
- Non-coding RNAs > Small nucleolar RNA

Genes in model organisms
- Homo sapiens (human): SNORD115-2, SNORD115-3, SNORD115-4, SNORD115-5, SNORD115-6, SNORD115-7, SNORD115-8, SNORD115-9, SNORD115-10, SNORD115-11, SNORD115-12, SNORD115-13, SNORD115-14, SNORD115-15, SNORD115-16, SNORD115-17, SNORD115-18, SNORD115-19, SNORD115-20, SNORD115-21, SNORD115-22, SNORD115-23, SNORD115-25, SNORD115-26, SNORD115-29, SNORD115-30, SNORD115-31, SNORD115-32, SNORD115-33, SNORD115-34, SNORD115-35, SNORD115-36, SNORD115-37, SNORD115-38, SNORD115-39, SNORD115-40, SNORD115-41, SNORD115-42, SNORD115-43, SNORD115-44, SNORD115-48, SNORD115-24, SNORD115-27, SNORD115-28, SNORD115-45, SNORD115-47, SNORD115-46, SNORD115-1
- Mus musculus (house mouse): Gm22496, Gm26096, Gm26499, Gm24866, Gm25463, Gm24528, Gm23356, Gm24872, Gm24027, Gm22524, Gm22630, Gm25741, Gm26059, Gm22511, Gm25098, Gm24702, Gm25462, Gm25523, Gm22909, Gm26392, Gm24219, Gm25230, Gm22627, Gm24585, Gm24206, Gm25209, Gm26334, Gm25742, Gm25146, Gm24759, Gm23575, Gm22449, Gm22912, Gm25710, Gm26434, Gm23560, Gm22253, Gm24657, Gm23922, Gm22996, Gm26230, Gm26498, Gm24862, Gm23310, Gm25461, Gm22252, Gm25988, Gm25221, Gm23471, Gm23449, Gm22130, Gm26389, Gm23687, Gm22393, Gm24566, Gm22111, Gm25314, Gm25229, Gm26283, Gm23682, Gm24654, Gm25585, Gm25840, Gm24040, Gm22050, Gm23286, Gm24021, Gm22274, Gm24652, Gm23618, Gm23688, Gm24570, Gm22640, Gm24952, Gm23944, Gm22629, Gm26374, Gm26284, Gm25452, Gm25984, Gm25017, Gm23305, Gm25085, Gm25449, Gm22510, Gm26390, Gm26336, Gm26432, Gm25646, Gm25121, Gm26366, Gm25175, Gm25194, Gm24926, Gm22632, Gm25120, Gm24495, Gm26488, Gm24220, Gm25934, Gm26200, Gm25870, Gm23933, Gm24100, Gm24310, Gm24969, Gm24306, Gm25156, Gm22255, Gm24418, Gm24639, Gm23076, Gm25077, Gm23145, Gm25823, Gm25647, Gm26337, Gm25874, Gm25089, Gm22348, Gm24799, Gm23660, Gm24653, Gm24417, Gm25088, Gm23254, Gm24088, Gm22391, Gm24137, Gm22834, Gm25648, Gm26467, Gm25087, Gm26466, Gm57512
- Rattus norvegicus (rat): 120100235, 120100236, 120100237, 120100238, 120100239, 120100240, 120100241, 120100242, 120100243, 120100244, 120100246, 120100247, 120100248, 120100249, 120100250, 120100251, 120100252, 120100253, 120100254, 120100255, 120100257, 120100258, 120100259, 120100260, 120100261, 120100262, 120100263, 120100264, 120100265, 120100266, 120100268, 120100269, 120100270, 120100271, 120100272, 120100274, 120100275, 120100276, 120100277, 120100279, 120100280, 120100281, 120100282, 120100283, 120100284, 120100285, 120100286, Snord115-48l1, 120100288, 120100290, 120100291, 120100292, 134485301, 134485305, 134485313, 134485335, 134485344, 134485353, 134485375, 134485378

References
- Kishore S and Stamm S. The snoRNA HBII-52 regulates alternative splicing of the serotonin receptor 2C. Science 311:230-2 (2006) PMID:16357227
